# HisR regulon

Organism: Xanthomonas campestris pv. campestris str. ATCC 33913
Source: RegPrecise 3
Regulator type: Transcription factor
Regulation mode: repressor
Size: 9 genes in 2 operons
Method: comparative genomics reconstruction; positions are relative to the first gene's start codon

Regulated operons:
- hisR. Site: TGTACTAACACGCTATTACA at -28 (score 7.3). Genes: hisR (XCC1807): Predicted histidine repressor, TrpR family.
- hisG-hisD-hisC-hisB-hisH-hisA-hisF-hisIE. Site: TGTACTAACACGCTATTACA at -364 (score 7.3). Genes: hisG (XCC1808): ATP phosphoribosyltransferase (EC 2.4.2.17); hisD (XCC1809): Histidinol dehydrogenase (EC 1.1.1.23); hisC (XCC1810): Histidinol-phosphate aminotransferase (EC 2.6.1.9); hisB (XCC1811): Histidinol-phosphatase (EC 3.1.3.15) / Imidazoleglycerol-phosphate dehydratase (EC 4.2.1.19); hisH (XCC1812): Imidazole glycerol phosphate synthase amidotransferase subunit (EC 2.4.2.-); hisA (XCC1813): Phosphoribosylformimino-5-aminoimidazole carboxamide ribotide isomerase (EC 5.3.1.16); hisF (XCC1814): Imidazole glycerol phosphate synthase cyclase subunit (EC 4.1.3.-); hisIE (XCC1815): Phosphoribosyl-AMP cyclohydrolase (EC 3.5.4.19) / Phosphoribosyl-ATP pyrophosphatase (EC 3.6.1.31).

Biological process: Histidine biosynthesis
Effector: Histidine
Regulator family: TrpR
Regulator locus tag: XCC1807
Regulog: HisR - Xanthomonadales
